Organism: Vibrio cholerae serotype O1 (strain M66-2)

Regulator: HTH-type transcriptional repressor PurR, gene purR (VCM66_1661), UniProt C3LN44
  Function: Is the main repressor of the genes involved in the de novo synthesis of purine nucleotides, regulating purB, purC, purEK, purF, purHD, purL, purMN and guaBA expression. PurR is allosterically activated to bind its cognate DNA by binding the purine corepressors, hypoxanthine or guanine, thereby effecting transcription repression.

Pathway: purine nucleotide biosynthesis (purine metabolism) in Vibrio cholerae serotype O1 (strain M66-2).
